curcumin glucoside biosynthesis

Organisms with evidence: Catharanthus roseus
Source: MetaCyc

Identifier: PWY-4421
Pathway class: Glycosylation; Phenylpropanoid Derivative Biosynthesis; Polyketide Biosynthesis
Expected taxonomic range: Magnoliopsida
Expected taxonomic range: Zingiberales

Steps:
1. UDP-α-D-glucose + curcumin => curcumin monoglucoside + UDP + H+ (EC 2.4.1.-; RXN-7062)
   enzyme: UDP-glucose:curcumin glucosyltransferase, gene not recorded (protein UDPG:glucosyltransferase); activated by salicylate, (-)-methyl jasmonate
   enzyme: UDP-glucose:curcumin glucosyltransferase [Catharanthus roseus], encoded by CaUGT2
2. UDP-α-D-glucose + curcumin monoglucoside => H+ + curcumin 4'-O-β-D-gentiobioside + UDP (EC 2.4.1.-; RXN-7064)
   enzyme: curcumin monoglucoside 1,6-glucosyltransferase, gene not recorded (protein curcumin glucoside 1,6-glucosyltransferase); activated by (-)-methyl jasmonate
   enzyme: curcumin-4'-O-β-D-glucoside 1,6-glucosyltransferase [Catharanthus roseus], encoded by UGT3 (C5NN14); activated by (-)-methyl jasmonate
3. UDP-α-D-glucose + curcumin 4'-O-β-D-gentiobioside => H+ + curcumin 4'-O-β-D-gentiobiosyl 4''-O-β-D-glucoside + UDP (EC 2.4.1.-; RXN-7066)
   no enzyme is linked to this step in the database
4. UDP-α-D-glucose + curcumin monoglucoside => H+ + curcumin diglucoside + UDP (EC 2.4.1.-; RXN-7063)
   enzyme: UDP-glucose:curcumin monoglucoside glucosyltransferase, gene not recorded (protein UDPG:glucosyltransferase); activated by salicylate, (-)-methyl jasmonate
   enzyme: UDP-glucose:curcumin monoglucoside glucosyltransferase [Catharanthus roseus], encoded by CaUGT2
   follows step 1
5. UDP-α-D-glucose + curcumin diglucoside => H+ + curcumin 4'-O-β-D-gentiobiosyl 4''-O-β-D-glucoside + UDP (EC 2.4.1.-; RXN-7065)
   enzyme: curcumin diglucoside 1,6-glucosyltransferase, gene not recorded (protein curcumin glucoside 1,6-glucosyltransferase); activated by (-)-methyl jasmonate
6. UDP-α-D-glucose + curcumin 4'-O-β-D-gentiobiosyl 4''-O-β-D-glucoside => H+ + curcumin 4',4''-O-β-D-digentiobioside + UDP (EC 2.4.1.-; RXN-7067)
   enzyme: curcumin 4'-O-β-D-gentiobiosyl 4"-O-β-D-glucoside 1,6-glucosyltransferase, gene not recorded (protein curcumin glucoside 1,6-glucosyltransferase); activated by (-)-methyl jasmonate
   follows step 3
7. UDP-α-D-glucose + curcumin 4'-O-β-D-gentiobioside => curcumin 4'-O-β-D-gentiotrioside + UDP + H+ (EC 2.4.1.-; RXN-13813)
   enzyme: curcumin-4'-O-β-D-gentiobioside 1,6-glucosyltransferase [Catharanthus roseus], encoded by UGT3 (C5NN14); activated by (-)-methyl jasmonate
   follows step 2
8. UDP-α-D-glucose + curcumin 4'-O-β-D-gentiotrioside => curcumin 4'-O-β-D-gentiotetraside + UDP + H+ (EC 2.4.1.-; RXN-13814)
   enzyme: curcumin-4'-O-β-D-gentiotrioside 1,6-glucosyltransferase [Catharanthus roseus], encoded by UGT3 (C5NN14); activated by (-)-methyl jasmonate

Genes (2): CaUGT2, UGT3
